Fatty acid biosynthesis in Streptococcus pneumoniae serotype 4 (strain ATCC BAA-334 / TIGR4)

Class: Lipid metabolism

Member: Acyl carrier protein, gene acpP (SP_0418), UniProt P0A2W0
  Location: Cytoplasm
  Function: Carrier of the growing fatty acid chain in fatty acid biosynthesis.
  Evidence for the pathway: by sequence model
Member: Beta-ketoacyl-[acyl-carrier-protein] synthase III, gene fabH (SP_0417), UniProt P0A3C5, EC 2.3.1.180, 2.3.1.300
  malonyl-[ACP] + acetyl-CoA + H(+) => 3-oxobutanoyl-[ACP] + CO2 + CoA [RHEA:12080] PMID:11375394
  butanoyl-CoA + malonyl-[ACP] + H(+) => 3-oxohexanoyl-[ACP] + CO2 + CoA [RHEA:42248] PMID:11375394
  2-methylpropanoyl-CoA + malonyl-[ACP] + H(+) => 4-methyl-3-oxopentanoyl-[ACP] + CO2 + CoA [RHEA:42268] PMID:11375394
  3-methylbutanoyl-CoA + malonyl-[ACP] + H(+) => 5-methyl-3-oxohexanoyl-[ACP] + CO2 + CoA [RHEA:42272] PMID:11375394
  Regulation: Inhibited by the SB418011 antibiotic (PubMed:11375394). Not inhibited by cerulenin, and weakly inhibited by thiolactomycin (PubMed:11375394).
  Location: Cytoplasm
  Evidence for the pathway: by sequence model
